microRNA: hsa-miR-6798-5p
Species: Homo sapiens
Database: miRTarBase
Content: experimentally tested microRNA to target interactions; genes are those of the organism named

Weak evidence from HITS-CLIP, PMID 19536157 (11):
ELOF1, KIF6, LY6K, NPBWR1, SPRED3, STK35, SUSD2, SYT13, THBS2, TMPRSS6, ZBTB8A

Weak evidence from HITS-CLIP, PMID 23313552 (5):
- PTBP1 (polypyrimidine tract binding protein 1)
- MICB (MHC class I polypeptide-related sequence B)
- ZFP91 (ZFP91 zinc finger protein, atypical E3 ubiquitin ligase)
- SETD1A (SET domain containing 1A, histone lysine methyltransferase)
- SMC1A (structural maintenance of chromosomes 1A)

Weak evidence from HITS-CLIP, PMID 23824327 (2):
FBXO2, OLFML2A

Weak evidence from HITS-CLIP, PMID 24906430 (1):
- FAM117B (family with sequence similarity 117 member B)

Weak evidence from PAR-CLIP, PMID 20371350 (4):
PHF21B, VAV3, CC2D1B, SESN3

Weak evidence from PAR-CLIP, PMID 21572407 (1):
GIGYF1

Weak evidence from PAR-CLIP, PMID 22012620 (1):
RAB15

Weak evidence from PAR-CLIP, PMID 22291592 (1):
PNMA8B

Weak evidence from PAR-CLIP, PMID 23446348 (2):
PSMB9, E2F1

Weak evidence from PAR-CLIP, PMID 23592263 (55):
- GABARAPL1 (GABA type A receptor associated protein like 1)
- TIGD5 (tigger transposable element derived 5)
- MIB2 (MIB E3 ubiquitin protein ligase 2)
- VWA1 (von Willebrand factor A domain containing 1)
- LNPK (lunapark, ER junction formation factor)
- CALML3 (calmodulin like 3)
- NDRG3 (NDRG family member 3)
- LMBR1L (limb development membrane protein 1 like)
- ATXN7L3 (ataxin 7 like 3)
- WAC (WW domain containing adaptor with coiled-coil)
- FN3K (fructosamine 3 kinase)
- QSOX2 (quiescin sulfhydryl oxidase 2)
- TACC3 (transforming acidic coiled-coil containing protein 3)
- NCR3LG1 (natural killer cell cytotoxicity receptor 3 ligand 1)
- SALL2 (spalt like transcription factor 2)
- HMGB1 (high mobility group box 1)
- MAP3K9 (mitogen-activated protein kinase kinase kinase 9)
- LY6E (lymphocyte antigen 6 family member E)
- TMEM109 (transmembrane protein 109)
- OTUB1 (OTU deubiquitinase, ubiquitin aldehyde binding 1)
- NLGN2 (neuroligin 2)
- DNLZ (DNL-type zinc finger)
- GFER (growth factor, augmenter of liver regeneration)
- ZFP36 (ZFP36 zinc finger CCCH-type)
- BTG2 (BTG anti-proliferation factor 2)
- ZBTB40 (zinc finger and BTB domain containing 40)
- BCL2L2-PABPN1 (BCL2L2-PABPN1 readthrough)
- CRTC2 (CREB regulated transcription coactivator 2)
- FGFR4 (fibroblast growth factor receptor 4)
- BAZ2A (bromodomain adjacent to zinc finger domain 2A)
- ATG2A (autophagy related 2A)
- DTX2 (deltex E3 ubiquitin ligase 2)
- KLF16 (KLF transcription factor 16)
- HYOU1 (hypoxia up-regulated 1)
- KDM5C (lysine demethylase 5C)
- ITM2C (integral membrane protein 2C)
- TNPO2 (transportin 2)
- POC1A (POC1 centriolar protein A)
- NFASC (neurofascin)
- CDCA4 (cell division cycle associated 4)
- PABPN1 (poly(A) binding protein nuclear 1)
- SAP18 (Sin3A associated protein 18)
- TAGLN2 (transgelin 2)
- ADCY9 (adenylate cyclase 9)
- MAPK13 (mitogen-activated protein kinase 13)
- CCL22 (C-C motif chemokine ligand 22)
- RNF157 (ring finger protein 157)
- LGSN (lengsin, lens protein with glutamine synthetase domain)
- TOR2A (torsin family 2 member A)
- WEE1 (WEE1 G2 checkpoint kinase)
- DPH2 (diphthamide biosynthesis 2)
- PARS2 (prolyl-tRNA synthetase 2, mitochondrial)
- NRF1 (nuclear respiratory factor 1)
- SUPT16H (SPT16 homolog, facilitates chromatin remodeling subunit)
- ADO (2-aminoethanethiol dioxygenase)

Weak evidence from PAR-CLIP, PMID 23708386 (1):
SSTR3

Weak evidence from PAR-CLIP, PMID 24398324 (1):
DDX39B

Weak evidence from PAR-CLIP, PMID 26701625 (28):
- BICDL1 (BICD family like cargo adaptor 1)
- CBX6 (chromobox 6)
- CDKN1A (cyclin dependent kinase inhibitor 1A)
- CELF1 (CUGBP Elav-like family member 1)
- COL18A1 (collagen type XVIII alpha 1 chain)
- COLGALT1 (collagen beta(1-O)galactosyltransferase 1)
- DLG5 (discs large MAGUK scaffold protein 5)
- E2F4 (E2F transcription factor 4)
- EEF2 (eukaryotic translation elongation factor 2)
- EIF4G1 (eukaryotic translation initiation factor 4 gamma 1)
- FBXL19 (F-box and leucine rich repeat protein 19)
- G6PD (glucose-6-phosphate dehydrogenase)
- HSP90AB1 (heat shock protein 90 alpha family class B member 1)
- MIDN (midnolin)
- MSN (moesin)
- MYH14 (myosin heavy chain 14)
- NCOR2 (nuclear receptor corepressor 2)
- NDRG1 (N-myc downstream regulated 1)
- NFIC (nuclear factor I C)
- RNF187 (ring finger protein 187)
- SARS1 (seryl-tRNA synthetase 1)
- SBK1 (SH3 domain binding kinase 1)
- SCAMP4 (secretory carrier membrane protein 4)
- TGFBR3L (transforming growth factor beta receptor 3 like)
- UBTF (upstream binding transcription factor)
- ZBTB46 (zinc finger and BTB domain containing 46)
- ZBTB7B (zinc finger and BTB domain containing 7B)
- ZMIZ1 (zinc finger MIZ-type containing 1)

Weak evidence from PAR-CLIP, PMID 27292025 (7):
BLOC1S4, GNAI3, NAA30, NDUFB11, RAPGEF1, SOX12, TPRA1
